Thermodynamics of the reactions of fumarate hydratase (EC 4.2.1.2), NIST TECRDB

fumarate(aq) + H2O(l) = (S)-malate(aq)
  Benzinger T.H.; in "A Laboratory Manual of Analytical Methods of Protein Chemistry"; P. Alexander and H.P. Lundgren eds.; Pergamon Press New York (1969) pp. 93-149. Method: calorimetry.
  - ΔH -15.5 kJ/mol, T 298.15 K
  - K' 4.45, T 298.15 K, rating C
fumarate(aq) + H2O(l) = (S)-malate(aq)
  Gajewski E.; Goldberg R.N.; Steckler D.K.; Biophys. Chem.; 22 187 (1985). Method: calorimetry. Buffer: Tris + HCl.
  - ΔH -16.26 kJ/mol, T 298.15 K, pH 7.80
  - ΔH -16.12 kJ/mol, T 298.15 K, pH 7.92
  - ΔH -16.40 kJ/mol, T 298.15 K, pH 8.04
  - ΔH -16.82 kJ/mol, T 298.15 K, pH 8.11
  - ΔH -16.27 kJ/mol, T 298.15 K, pH 8.24
  - ΔH -16.48 kJ/mol, T 313.15 K, pH 7.98
  - ΔH -16.84 kJ/mol, T 313.15 K, pH 7.99
  - ΔH -17.12 kJ/mol, T 313.15 K, pH 8.03
  - ΔH -16.94 kJ/mol, T 320.15 K, pH 8.06
  - ΔH -17.27 kJ/mol, T 320.15 K, pH 8.11
  - ΔH -17.44 kJ/mol, T 320.15 K, pH 8.14
fumarate(aq) + H2O(l) = (S)-malate(aq)
  Wang C.C.; Barker H.S.; J. Biol. Chem.; 244 2516 (1969). Method: spectrophotometry. Buffer: Tris (0.050 mol dm-3) + HCl.
  - K' 6.2, T 298.15 K, pH 8.2, rating C
fumarate(aq) + H2O(l) = (S)-malate(aq)
  Cook P.F.; Blanchard J.S.; Cleland W.W.; Biochemistry; 19 4853 (1980). Method: spectrophotometry. Buffer: Tris (0.1 mol dm-3) + HCl.
  - K' 4.25, T 298.15 K, pH 8, rating B
fumarate(aq) + H2O(l) = (S)-malate(aq)
  Jacobsohn K.P.; Biochem. Z.; 274 167 (1934). Method: polarimetry. Buffer: barbital.
  - K' 8.4, T 278.15 K, pH 6.8, rating C
  - K' 6.5, T 288.15 K, pH 6.8, rating C
  - K' 5.1, T 298.15 K, pH 6.8, rating C
  - K' 3.8, T 311.15 K, pH 6.8, rating C
  - K' 2.1, T 327.15 K, pH 6.8, rating C
fumarate(aq) + H2O(l) = (S)-malate(aq)
  Krebs H.A.; Smyth D.H.; Evans E.A. Jr.; Biochem. J.; 34 1041 (1940). Method: manometry. Buffer: phosphate (0.1 mol dm-3).
  - K' 4.57, T 293.15 K, pH 7.4, rating B
  - K' 3.54, T 303.15 K, pH 7.4, rating B
  - K' 3.17, T 313.15 K, pH 7.4, rating B
  - K' 2.65, T 323.15 K, pH 7.4, rating B
fumarate(aq) + H2O(l) = (S)-malate(aq)
  Massey V.; Biochem. J.; 53 72 (1953). Method: spectrophotometry. Buffer: phosphate (0.067 mol dm-3).
  - K' 6.31, T 275.8 K, pH 7.3, rating A
  - K' 6.31, T 276.9 K, pH 6.35, rating A
  - K' 6.31, T 277 K, pH 6.35, rating A
  - K' 5.5, T 284 K, pH 6.35, rating A
  - K' 5.3, T 286.1 K, pH 6.35, rating A
  - K' 5.01, T 288.2 K, pH 6.35, rating A
  - K' 4.86, T 288.2 K, pH 7.3, rating A
  - K' 4.57, T 291.9 K, pH 6.35, rating A
  - K' 4.21, T 296.7 K, pH 6.35, rating A
  - K' 3.98, T 298.7 K, pH 6.35, rating A
  - K' 3.78, T 303 K, pH 6.35, rating A
  - K' 3.63, T 303 K, pH 6.35, rating A
  - K' 3.21, T 309.9 K, pH 6.35, rating A
  - K' 3.09, T 310.7 K, pH 6.35, rating A
  - K' 3.09, T 311.7 K, pH 6.35, rating A
  - K' 3.98, T 298.1 K, pH 7.3, rating A
  - K' 4.01, T 299.2 K, pH 6.35, rating A
  - K' 5.68, T 282.3 K, pH 6.35, rating A
  - K' 6.31, T 277.2 K, pH 6.35, rating A
  - K' 5.5, T 283.5 K, pH 7.3, rating A
  - K' 4.47, T 292.6 K, pH 7.3, rating A
  - K' 3.63, T 302.5 K, pH 7.3, rating A
  - K' 3.21, T 307.8 K, pH 7.3, rating A
  - K' 4.57, T 292.8 K, pH 6.35, rating A
fumarate(aq) + H2O(l) = (S)-malate(aq)
  Keruchenko J.S.; Keruchenko I.D.; Gladilin K.L.; Zaitsev V.N.; Chirgadze N.Y.; Biochim. Biophys. Acta; 1122 85 (1992). Method: spectrophotometry. Buffer: potassium phosphate (0.05 mol dm-3).
  - K' 4.3, T 298.15 K, pH 7.6, rating C
fumarate(aq) + H2O(l) = (S)-malate(aq)
  Bock R.M.; Alberty R.A.; J. Am. Chem. Soc.; 75 1921 (1953). Method: spectrophotometry. Buffer: phosphate and acetate + phosphate (0.05 mol dm-3).
  - K' 4.37, T 298.15 K, pH 7.3, I 0.01 M, rating A
  - K' 4.59, T 298.15 K, pH 7.3, I 0.1 M, rating A
  - K' 9.49, T 298.15 K, pH 4.06, I 0.05 M, rating A
  - K' 5.66, T 298.15 K, pH 5, I 0.05 M, rating A
  - K' 4.66, T 298.15 K, pH 5.05, I 0.05 M, rating A
  - K' 4.47, T 298.15 K, pH 6.06, I 0.05 M, rating A
  - K' 4.35, T 298.15 K, pH 8, I 0.05 M, rating A
  - K' 4.43, T 298.15 K, pH 9.01, I 0.05 M, rating A
  - K' 3.11, T 313 K, pH 7.3, I 0.1 M, rating A
  - K' 4.01, T 307.7 K, pH 7.3, I 0.1 M, rating A
  - K' 4, T 307.5 K, pH 7.3, I 0.1 M, rating A
  - K' 3.93, T 307.5 K, pH 7.3, I 0.1 M, rating A
  - K' 3.97, T 307.3 K, pH 7.3, I 0.1 M, rating A
  - K' 4.68, T 304.1 K, pH 7.3, I 0.1 M, rating A
  - K' 4.74, T 304.1 K, pH 7.3, I 0.1 M, rating A
  - K' 4.69, T 303.6 K, pH 7.3, I 0.1 M, rating A
  - K' 5.04, T 293.3 K, pH 7.3, I 0.1 M, rating A
  - K' 5.54, T 291.2 K, pH 7.3, I 0.1 M, rating A
  - K' 5.68, T 290.8 K, pH 7.3, I 0.1 M, rating A
  - K' 5.61, T 290.8 K, pH 7.3, I 0.1 M, rating A
  - K' 7.22, T 277.8 K, pH 7.3, I 0.1 M, rating A
  - K' 7.37, T 277.8 K, pH 7.3, I 0.1 M, rating A
  - K' 6.88, T 292.6 K, pH 4.91, I 0.1 M, rating A
  - K' 7.01, T 290.8 K, pH 4.91, I 0.1 M, rating A
  - K' 7.2, T 290.8 K, pH 4.91, I 0.1 M, rating A
  - K' 7.51, T 290.6 K, pH 4.91, I 0.1 M, rating A
  - K' 7.08, T 290.8 K, pH 4.91, I 0.1 M, rating A
  - K' 6.34, T 295.2 K, pH 4.91, I 0.1 M, rating A
  - K' 4.28, T 298.15 K, pH 7.3, I 0.0011 M, rating A
  - K' 3.13, T 313 K, pH 7.3, I 0.1 M, rating A
  - K' 4.55, T 298.15 K, pH 6, I 0.05 M, rating A
  - K' 3.72, T 308.3 K, pH 7.3, I 0.1 M, rating A
  - K' 4.82, T 294.1 K, pH 7.3, I 0.1 M, rating A
  - K' 7.36, T 290.6 K, pH 4.91, I 0.1 M, rating A
  - K' 4.87, T 298.15 K, pH 7.3, I 0.25 M, rating A
  - K' 4.31, T 298.15 K, pH 7.99, I 0.05 M, rating A
  - K' 3.97, T 307.6 K, pH 7.3, I 0.1 M, rating A
  - K' 5.7, T 291.2 K, pH 7.3, I 0.1 M, rating A
  - K' 8.14, T 277.9 K, pH 4.91, I 0.1 M, rating A
  - K' 4.85, T 303.6 K, pH 7.3, I 0.1 M, rating A
  - K' 5.94, T 307.5 K, pH 4.91, I 0.1 M, rating A
  - K' 4.42, T 298.15 K, pH 6.01, I 0.05 M, rating A
  - K' 4.88, T 294.1 K, pH 7.3, I 0.1 M, rating A
  - K' 4.44, T 298.15 K, pH 7.3, I 0.049 M, rating A
  - K' 4.99, T 293.4 K, pH 7.3, I 0.1 M, rating A
  - K' 6.69, T 292.6 K, pH 4.91, I 0.1 M, rating A
  - K' 3.81, T 308.3 K, pH 7.3, I 0.1 M, rating A
fumarate(aq) + H2O(l) = (S)-malate(aq)
  Borsook H.; Schott H.F.; J. Biol. Chem.; 92 559 (1931). Method: electrochemistry.
  - K' 3.1, T 298.15 K, pH 6.81, rating C
  - K' 3.3, T 298.15 K, pH 7.12, rating C
fumarate(aq) + H2O(l) = (S)-malate(aq)
  Ohlmeyer P.; Hoppe-Seyler's Z. Physiol. Chem.; 282 37 (1945). Method: calorimetry. Buffer: barbital.
  - T 297.45 K, pH 6.8, rating B
fumarate(aq) + H2O(l) = (S)-malate(aq)
  Scott E.M.; Powell R.; J. Am. Chem. Soc.; 70 1104 (1948). Method: chemical analysis. Buffer: phosphate.
  - K' 2.46, T 323.3 K, pH 7.29, rating B
  - K' 4.48, T 292.8 K, pH 7.29, rating B
  - K' 3.31, T 308.1 K, pH 7.29, rating B
  - K' 3.13, T 313.4 K, pH 7.29, rating B
  - K' 2.79, T 318.3 K, pH 7.29, rating B
  - K' 4.07, T 298.5 K, pH 7.29, rating B
  - K' 4.86, T 288.3 K, pH 7.29, rating B
  - K' 3.64, T 303 K, pH 7.29, rating B
fumarate(aq) + H2O(l) = (S)-malate(aq)
  Krebs H.A.; Biochem. J.; 54 78 (1953). Method: polarimetry and manometry. Buffer: carbonate + bicarbonate.
  - K' 4.43, T 298.15 K, pH 7.4, rating A
fumarate(aq) + H2O(l) = (S)-malate(aq)
  Gajewski E.; Goldberg R.N.; Steckler D.K.; Biophys. Chem.; 22 187 (1985). Method: gas chromatography. Buffer: Tris + HCl.
  - K' 4.16, T 298.15 K, pH 7.63, rating A
  - K' 2.66, T 320.05 K, pH 7.99, rating A
  - K' 4.25, T 298.15 K, pH 7.3, rating A
  - K' 3.28, T 309.41 K, pH 7.99, rating A
  - K' 4.14, T 298.15 K, pH 7.99, rating A